Pathway: L-leucine biosynthesis
Organism: Actinobacillus pleuropneumoniae serotype 5b (strain L20)

Class: Amino-acid biosynthesis

Sub-pathway: L-leucine from 3-methyl-2-oxobutanoate
Step 2 of 4: 3-isopropylmalate dehydratase large subunit, gene leuC (APL_0139), UniProt A3MYL1, EC 4.2.1.33
  (2R,3S)-3-isopropylmalate = (2S)-2-isopropylmalate [RHEA:32287]
  Cofactors: [4Fe-4S] cluster
  Evidence for the pathway: by sequence model
Step 2 of 4: 3-isopropylmalate dehydratase small subunit, gene leuD (APL_0138), UniProt A3MYL0, EC 4.2.1.33
  (2R,3S)-3-isopropylmalate = (2S)-2-isopropylmalate [RHEA:32287]
  Function: Catalyzes the isomerization between 2-isopropylmalate and 3-isopropylmalate, via the formation of 2-isopropylmaleate.
  Evidence for the pathway: by sequence model
